Reaction catalysed:
- N(6),N(6),N(6)-trimethyl-L-lysine + 2-oxoglutarate + O2 = (3S)-3-hydroxy-N(6),N(6),N(6)-trimethyl-L-lysine + succinate + CO2
Rhea reactions: N(6),N(6),N(6)-trimethyl-L-lysine + 2-oxoglutarate + O2 = (3S)-3-hydroxy-N(6),N(6),N(6)-trimethyl-L-lysine + succinate + CO2 (RHEA:14181)
Cofactors recorded on its proteins: Fe(2+) (7), L-ascorbate (7)
Pathways recorded on its proteins:
- Amine and polyamine biosynthesis; carnitine biosynthesis (7)

Swiss-Prot proteins (7 in 7 organisms):
- Bos taurus (Bovine): TMLHE (Q0VC74)
- Gallus gallus (Chicken): TMLHE (Q5F4B3)
- Homo sapiens (Human): TMLHE (Q9NVH6)
- Meyerozyma guilliermondii (strain ATCC 6260 / CBS 566 / DSM 6381 / JCM 1539 / NBRC 10279 / NRRL Y-324) (Yeast) (Candida guilliermondii): PGUG_00921 (A5DCB6)
- Mus musculus (Mouse): Tmlhe (Q91ZE0)
- Neurospora crassa (strain ATCC 24698 / 74-OR23-1A / CBS 708.71 / DSM 1257 / FGSC 987): cbs-1 (Q96UB1)
- Rattus norvegicus (Rat): Tmlhe (Q91ZW6)

This is EC 1.14.11.8, trimethyllysine dioxygenase.
Other names: epsilon-trimethyllysine 2-oxoglutarate dioxygenase; TML-alpha-ketoglutarate dioxygenase; TMLD; TML dioxygenase; TML hydroxylase; trimethyllysine,2-oxoglutarate dioxygenase; trimethyllysine alpha-ketoglutarate dioxygenase
Class: Oxidoreductases (EC 1.-.-.-) > Acting on paired donors, with incorporation or reduction of molecular oxygen. The oxygen incorporated need not be derived from O2 (EC 1.14.-.-) > With 2-oxoglutarate as one donor, and incorporation of one atom each of oxygen into both donors (EC 1.14.11.-)
